A human disease entry

Genes
* (M7MLS1) SAMD9L (sterile alpha motif domain containing 9 like)
* (M7MLS2) SAMD9 (sterile alpha motif domain containing 9)

The disease described above: Monosomy 7 myelodysplasia and leukemia syndrome
KEGG disease H02878
Category: Cancer

Monosomy 7 myelodysplasia and leukemia syndrome (M7MLS) is a familial hematologic disorder. Affected individuals have a highly variable clinical course that ranges from mild and transient dyspoietic changes in the bone marrow to a rapid progression of myelodysplastic syndrome or acute myeloid leukemia with monosomy 7. It has been reported that germline gain-of-function mutations in SAMD9/SAMD9L are the genetic cause of M7MLS. SAMD9 and SAMD9L are two interferon-regulated genes located adjacent to each other on chromosome 7q21.2.

Classification
* Human diseases in ICD-11 classification > 02 Neoplasms > Neoplasms of haematopoietic or lymphoid tissues > Myelodysplastic syndromes > 2A3Y  Other specified myelodysplastic syndromes

Cross-references
* ICD-11: 2A3Y
* MeSH: C565370
* OMIM: 252270 619041

References
* Asou H et al. Identification of a common microdeletion cluster in 7q21.3 subband among patients with myeloid leukemia and myelodysplastic syndrome. Biochem Biophys Res Commun 383:245-51 (2009) doi:10.1016/j.bbrc.2009.04.004
* Wong JC et al. Germline SAMD9 and SAMD9L mutations are associated with extensive genetic evolution and diverse hematologic outcomes. JCI Insight 3:121086 (2018) doi:10.1172/jci.insight.121086
* Cammenga J. Of gains and losses: SAMD9/SAMD9L and monosomy 7 in myelodysplastic syndrome. Exp Hematol 134:104217 (2024) doi:10.1016/j.exphem.2024.104217
